Relations of Homo sapiens TBC1D3D in Comparative Toxicogenomics Database, through Pathway Commons

TBC1D3D is affected by 2,3,7,8-tetrachlorodibenzodioxine [PMID 29704546]; CH-223191 [PMID 29704546]; N(alpha)-methyl-L-tryptophan [PMID 31054353]; bisphenol A [PMID 37244401].